GART (Homo sapiens): relations recorded in HumanCyc
Pathway Commons derived these pairs by rule from the database's reactions. Any PMIDs belong to those reactions, and may not test the pair.

GART catalyses a step that follows the step catalysed by AGXT [PMID 2183217, 6783036]; AGXT2 [PMID 2183217, 20018850]; ANPEP [PMID 2183217]; CNDP2 [PMID 2147474, 2183217, 11381136, 12473676, 18388293, 19346245]; DPEP1 [PMID 2183217, 6293969]; DPEP2 [PMID 2183217, 12738806]; MTHFD1 [PMID 1881876, 12450384]; MTHFD1L [PMID 12450384, 16171773]; PIPOX [PMID 2183217, 10642506]; SHMT1 [PMID 627563, 2147474, 2183217, 3110140, 6795186, 8505317 and 4 more]; SHMT2 [PMID 2183217, 8999870]; SLC36A1 [PMID 2183217, 12809675]; SLC38A5 [PMID 2183217]; SLC6A18 [PMID 2147474, 2183217, 11381136, 15121838, 16125675, 18388293 and 1 more]; SLC6A5 [PMID 2147474, 2183217, 8183239, 9845349, 11381136, 16751771 and 1 more]; SLC6A9 [PMID 2147474, 2183217, 8183239, 9845349, 11381136, 16751771 and 1 more].
GART catalyses a step that precedes the step catalysed by DMGDH [PMID 6180732, 12450384]; FTCD [PMID 2147474, 7901203, 10773664, 11381136, 12450384, 12815595 and 1 more]; MTHFD1 [PMID 1881876, 12450384]; MTHFD1L [PMID 12450384, 16171773]; SHMT1 [PMID 8505317, 12450384]; SHMT2 [PMID 8999870, 12450384].